Creatine
Homo sapiens, Comparative Toxicogenomics Database, MeSH D003401

Creatine analog results in increased secretion of protein modified form:
- APP (PMID 22906069)

Creatine results in increased expression of mRNA:
- PPARGC1A (PMID 23056435)

Interactions in context:
- [CSF3 protein co-treated with Paclitaxel] results in decreased abundance of Creatine (PMID 9018096)
- DEK protein results in increased chemical synthesis of Creatine (PMID 28558019)
- GATM protein results in increased chemical synthesis of Creatine (PMID 16820567)

Effects on cell and tissue processes:
- Creatine analog inhibits the reaction [Hydrogen Peroxide results in increased cell death], in Neurons, Cell Line, Tumor (PMID 22906069)
- Creatine analog inhibits the reaction [Rotenone results in increased cell death], in Neurons, Cell Line, Tumor (PMID 22906069)
- Liraglutide inhibits the reaction [[Pyruvaldehyde affects cellular metabolic process] which results in decreased abundance of Creatine], in Neural Stem Cells, Cell Line, Tumor (PMID 35985417)
- [Pyruvaldehyde affects cellular metabolic process] which results in decreased abundance of Creatine, in Neural Stem Cells, Cell Line, Tumor (PMID 35985417)
- [Isoniazid affects creatine metabolic process] which results in decreased abundance of Creatine, in Hep G2 Cells (PMID 40015660)
- [mono-(2-ethylhexyl)phthalate affects creatine metabolic process] which results in increased abundance of Creatine, in Adipocytes (PMID 22017230)
- [Ribavirin affects creatine metabolic process] which results in decreased abundance of Creatine, in Lung, Cell Line, Tumor (PMID 36529159)
- Creatine results in increased regulation of cell size, in Muscles (PMID 11445755)
- [Cantharidin affects regulation of cellular metabolic process] which results in decreased abundance of Creatine, in Hepatocytes, Cell Line (PMID 32726682)
- [epigallocatechin gallate affects regulation of cellular metabolic process] which results in decreased abundance of Creatine, in HT29 Cells (PMID 32512070)
- [Zoledronic Acid affects regulation of cellular metabolic process] which results in decreased abundance of Creatine, in Kidney Tubules, Proximal, Epithelial Cells, Cell Line (PMID 28871336)
